4,4',4''-(4-propyl-((1)H)-pyrazole-1,3,5-triyl) tris-phenol
organism not stated, Comparative Toxicogenomics Database, MeSH C486184

Interactions in context:
- 4,4',4''-(4-propyl-((1)H)-pyrazole-1,3,5-triyl) tris-phenol binds to and results in increased activity of ESR1 protein (PMID 15615701, 15912132, 15994857)
